cbfb (ZFIN:ZDB-GENE-980526-440)
GO-CAM causal activity model. Organism: Danio rerio.

Annotated activities:
- cbfb acts causally upstream of or within lymphoid lineage cell migration into thymus [mutant phenotype: PMID 29343500]
- cbfb acts causally upstream of or within regulation of transcription by RNA polymerase II [curator inference: PMID 11110689]
- cbfb acts causally upstream of or within heart contraction [mutant phenotype: PMID 20605922]
- cbfb acts causally upstream of or within sarcomerogenesis [mutant phenotype: PMID 20605922]
- cbfb acts causally upstream of or within hemopoiesis [mutant phenotype: PMID 24850758]
- cbfb acts causally upstream of or within sarcomere organization [mutant phenotype: PMID 20605922]
- cbfb has protein heterodimerization activity [physical interaction: PMID 11110689]
Other statements:
- cbfb (contributes to DNA binding) [physical interaction: PMID 11110689]
- cbfb (contributes to transcription coregulator activity) [direct assay: PMID 25575784]
- cbfb (located in Z disc) [direct assay: PMID 20605922]
- cbfb (located in nucleus) [direct assay: PMID 20605922]
- cbfb (part of core-binding factor complex) [physical interaction: PMID 11110689]